# DCTPP1
Organism: Homo sapiens
Identifier: Q9H773
Protein name: dCTP pyrophosphatase 1

Regulation collected from pathway and interaction resources:
- ESR1 (Estrogen receptor) regulates transcription of DCTPP1 [HTRIdb; PMID 18414489]
- 661498 inhibits DCTPP1 [SIGNOR; PMID 28145708]
- Binding partners, no direction known: DCTPP1 [HPRD, HuRI, IntAct; PMID 16189514, 16169070, 25416956, 32296183]; NIF3L1 [HPRD, SPIKE; PMID 16189514]; NTAQ1 [HPRD, HuRI, IntAct, SPIKE; PMID 16189514, 31515488, 32296183]

Intercellular roles and location: intracellular